formononetin biosynthesis (MetaCyc pathway; reactions matched in BKMS-react)

- 2-hydroxyisoflavanone dehydratase (EC 4.2.1.105): 2,4',7-trihydroxyisoflavanone = daidzein + H2O
   note: natural substrates
   ids: KEGG R07317; MetaCyc RXN-3284; SABIO-RK 8492; BRENDA BR48537
- 2,7,4'-trihydroxyisoflavanone 4'-O-methyltransferase (EC 2.1.1.212): S-adenosyl-L-methionine + 2,4',7-trihydroxyisoflavanone = S-adenosyl-L-homocysteine + 2,7-dihydroxy-4'-methoxyisoflavanone
   note: natural substrates
   ids: KEGG R07722; MetaCyc RXN-3624; SABIO-RK 14604; BRENDA BR49705
- isoflavone 4'-O-methyltransferase (EC 2.1.1.46); flavonoid 4'-O-methyltransferase (EC 2.1.1.231): S-adenosyl-L-methionine + daidzein = S-adenosyl-L-homocysteine + formononetin
   note: Requires Mg2+ for activity. The enzyme catalyses the methylation of daidzein and genistein. It does not methylate naringenin, apigenin, luteolin or kaempferol.; natural substrates
   ids: KEGG R06564; MetaCyc RXN-3542; BRENDA BS289634
- no enzyme assigned; 2-hydroxyisoflavanone dehydratase (EC 4.2.1.105): 2,7-dihydroxy-4'-methoxyisoflavanone = formononetin + H2O
   note: natural substrates
   ids: KEGG R07723; MetaCyc RXN-3625; SABIO-RK 10557; BRENDA BS378892
Gene names in square brackets are Swiss-Prot proteins with that EC number.